A compound

Properties
  Formula: C17H26ClN
  Exact mass: 279.1754
  Mol weight: 279.85

The compound described above: Sibutramine
KEGG compound C07247

Comment
  Same as: D08513

Cross-references
  CAS: 106650-56-0
  PubChem: 9456
  NIKKAJI: J247.963J
